Folpet: biotransformation pathway (enviPath, Eawag-Soil (single-step))

Folpet underwent rapid degradation in soil at temperatures of 20 and 25?C under laboratory aerobic conditions with a DT50 of 0.2 to 4.3 days. The significant metabolites phthalimide, phthalamic acid and phthalic acid were observed, but levels of these compounds rapidly declined. For the degradation of folpet under aerobic conditions at lower temperatures a corresponding DT50 value at 10?C was measured to be 3.8 days in a silt loam soil (corresponding value at 20?C was 0.8 days). In the study of Crowe 2001, radioactivity associated with the non-extractable soil fraction (bound residue) is ultimately degraded to CO2 and experimental evidence for this is provided, for example, by the clay loam soil. In this soil, the bound residue fraction represented the only significant pool of radioactivity in the soil after 4 days and therefore this fraction must be considered the source of radioactivity from which the increasing levels of carbon dioxide observed between 4 and 30 days were generated. Aniline is not formed as a metabolite of folpet in soil under aerobic conditions and therefore the effect on soil humic acids need not be considered.

Transformation steps:
1. C1=CC2=C(C=C1)C(=O)N(C2=O)SC(Cl)(Cl)Cl => Phtalimide (C1=CC2=C(C=C1)C(=O)NC2=O)
2. Phtalimide (C1=CC2=C(C=C1)C(=O)NC2=O) => Phthalamic acid (C1=CC(=C(C=C1)C(=O)O)C(=O)N)
3. Phthalamic acid (C1=CC(=C(C=C1)C(=O)O)C(=O)N) => Phthalic acid (C1=CC(=C(C=C1)C(=O)O)C(=O)O)